bisphenol F (part 13 of 14)
Homo sapiens, Comparative Toxicogenomics Database, MeSH C000611646

- [INS protein co-treated with Dexamethasone co-treated with 1-Methyl-3-isobutylxanthine co-treated with Indomethacin co-treated with bisphenol F] results in increased expression of ZNF644 mRNA (PMID 28628672)
- [INS protein co-treated with Dexamethasone co-treated with 1-Methyl-3-isobutylxanthine co-treated with Indomethacin co-treated with bisphenol F] results in increased expression of ZNF688 mRNA (PMID 28628672)
- [INS protein co-treated with Dexamethasone co-treated with 1-Methyl-3-isobutylxanthine co-treated with Indomethacin co-treated with bisphenol F] results in increased expression of ZNF689 mRNA (PMID 28628672)
- [INS protein co-treated with Dexamethasone co-treated with 1-Methyl-3-isobutylxanthine co-treated with Indomethacin co-treated with bisphenol F] results in increased expression of ZNF706 mRNA (PMID 28628672)
- [INS protein co-treated with Dexamethasone co-treated with 1-Methyl-3-isobutylxanthine co-treated with Indomethacin co-treated with bisphenol F] results in increased expression of ZNF70 mRNA (PMID 28628672)
- [INS protein co-treated with Dexamethasone co-treated with 1-Methyl-3-isobutylxanthine co-treated with Indomethacin co-treated with bisphenol F] results in increased expression of ZNF713 mRNA (PMID 28628672)
- [INS protein co-treated with Dexamethasone co-treated with 1-Methyl-3-isobutylxanthine co-treated with Indomethacin co-treated with bisphenol F] results in increased expression of ZNF731P mRNA (PMID 28628672)
- [INS protein co-treated with Dexamethasone co-treated with 1-Methyl-3-isobutylxanthine co-treated with Indomethacin co-treated with bisphenol F] results in increased expression of ZNF761 mRNA (PMID 28628672)
- [INS protein co-treated with Dexamethasone co-treated with 1-Methyl-3-isobutylxanthine co-treated with Indomethacin co-treated with bisphenol F] results in increased expression of ZNF787 mRNA (PMID 28628672)
- [INS protein co-treated with Dexamethasone co-treated with 1-Methyl-3-isobutylxanthine co-treated with Indomethacin co-treated with bisphenol F] results in increased expression of ZNHIT3 mRNA (PMID 28628672)
- [INS protein co-treated with Dexamethasone co-treated with 1-Methyl-3-isobutylxanthine co-treated with Indomethacin co-treated with bisphenol F] results in increased expression of ZSCAN9 mRNA (PMID 28628672)
- [bisphenol F co-treated with Fulvestrant] results in increased methylation of IPO4 gene (PMID 31601247)
- [bisphenol F co-treated with Fulvestrant] results in increased methylation of IQSEC1 gene (PMID 31601247)
- [bisphenol F co-treated with Fulvestrant] results in increased methylation of IRAG1 gene (PMID 31601247)
- [bisphenol F co-treated with Fulvestrant] results in increased methylation of ISL1 gene (PMID 31601247)
- [bisphenol F co-treated with Fulvestrant] results in increased methylation of ITGA11 gene (PMID 31601247)
- [bisphenol F co-treated with Fulvestrant] results in increased methylation of ITIH1 gene (PMID 31601247)
- [bisphenol F co-treated with Fulvestrant] results in increased methylation of ITPK1 gene (PMID 31601247)
- [bisphenol F co-treated with Fulvestrant] results in increased methylation of ITSN2 gene (PMID 31601247)
- [bisphenol F co-treated with Fulvestrant] results in decreased methylation of JAKMIP1-DT gene (PMID 31601247)
- [bisphenol F co-treated with Fulvestrant] results in increased methylation of KCNA1 gene (PMID 31601247)
- [bisphenol F co-treated with Fulvestrant] results in decreased methylation of KCNQ5 gene (PMID 31601247)
- [bisphenol F co-treated with Fulvestrant] results in decreased methylation of KCTD15 gene (PMID 31601247)
- [bisphenol F co-treated with Fulvestrant] results in increased methylation of KIAA1328 gene (PMID 31601247)
- [bisphenol F co-treated with Fulvestrant] results in decreased methylation of KRTAP19-2 gene (PMID 31601247)
- [bisphenol F co-treated with Fulvestrant] results in decreased methylation of KRTAP19-7 gene (PMID 31601247)
- [bisphenol F co-treated with Fulvestrant] results in decreased methylation of KRTAP20-4 gene (PMID 31601247)
- [bisphenol F co-treated with Fulvestrant] results in increased methylation of LAMA5 gene (PMID 31601247)
- [bisphenol F co-treated with Fulvestrant] results in decreased methylation of LGALS13 gene (PMID 31601247)
- [bisphenol F co-treated with Fulvestrant] results in increased methylation of LHX4 gene (PMID 31601247)
- [bisphenol F co-treated with Fulvestrant] results in increased methylation of LIMK1 gene (PMID 31601247)
- [bisphenol F co-treated with Fulvestrant] results in decreased methylation of LINC00320 gene (PMID 31601247)
- [bisphenol F co-treated with Fulvestrant] results in decreased methylation of LINC00968 gene (PMID 31601247)
- [bisphenol F co-treated with Fulvestrant] results in increased methylation of LINC01743 gene (PMID 31601247)
- [bisphenol F co-treated with Fulvestrant] results in increased methylation of LINC02649 gene (PMID 31601247)
- [bisphenol F co-treated with Fulvestrant] results in increased methylation of LINC-PINT gene (PMID 31601247)
- [bisphenol F co-treated with Fulvestrant] results in increased methylation of LMNTD2 gene (PMID 31601247)
- [bisphenol F co-treated with Fulvestrant] results in increased methylation of LMO1 gene (PMID 31601247)
- [bisphenol F co-treated with Fulvestrant] results in increased methylation of LPCAT1 gene (PMID 31601247)
- [bisphenol A co-treated with bisphenol F co-treated with bisphenol S] results in increased expression of LPL mRNA (PMID 35736896)
- [bisphenol A co-treated with bisphenol F co-treated with bisphenol S] results in increased expression of LPL protein (PMID 35736896)
- [bisphenol F co-treated with Fulvestrant] results in decreased methylation of LRATD1 gene (PMID 31601247)
- [bisphenol F co-treated with Fulvestrant] results in decreased methylation of LRRFIP1 gene (PMID 31601247)
- [bisphenol F co-treated with Fulvestrant] results in decreased methylation of LRRFIP2 gene (PMID 31601247)
- [bisphenol F co-treated with Fulvestrant] results in increased methylation of LSP1 gene (PMID 31601247)
- [bisphenol F co-treated with Fulvestrant] results in increased methylation of LYN gene (PMID 31601247)
- [bisphenol F co-treated with Fulvestrant] results in decreased methylation of MAGI2 gene (PMID 31601247)
- [bisphenol F co-treated with Fulvestrant] results in decreased methylation of MAGI2-AS3 gene (PMID 31601247)
- [bisphenol F co-treated with Fulvestrant] results in increased methylation of MAML3 gene (PMID 31601247)
- [bisphenol F co-treated with Fulvestrant] results in decreased methylation of MAP3K7CL gene (PMID 31601247)
- [bisphenol F co-treated with Fulvestrant] results in increased methylation of MAP4K3-DT gene (PMID 31601247)
- [bisphenol F co-treated with Fulvestrant] results in increased methylation of MAST4 gene (PMID 31601247)
- [bisphenol F co-treated with Fulvestrant] results in increased methylation of MATN3 gene (PMID 31601247)
- [bisphenol F co-treated with Fulvestrant] results in increased methylation of MBP gene (PMID 31601247)
- [bisphenol F co-treated with Fulvestrant] results in increased methylation of MCF2L gene (PMID 31601247)
- [bisphenol F co-treated with Fulvestrant] results in decreased methylation of MEGF6 gene (PMID 31601247)
- [bisphenol F co-treated with Fulvestrant] results in increased methylation of MEIS1 gene (PMID 31601247)
- [bisphenol F co-treated with Fulvestrant] results in increased methylation of MFSD11 gene (PMID 31601247)
- [bisphenol F co-treated with Fulvestrant] affects the methylation of MGMT gene (PMID 31601247)
- [bisphenol F co-treated with Fulvestrant] results in decreased methylation of MIR100HG gene (PMID 31601247)
- [bisphenol F co-treated with Fulvestrant] results in decreased methylation of MIR137HG gene (PMID 31601247)
- [bisphenol F co-treated with Fulvestrant] results in increased methylation of MIR202 gene (PMID 31601247)
- [bisphenol F co-treated with Fulvestrant] results in increased methylation of MIR381 gene (PMID 31601247)
- [bisphenol F co-treated with Fulvestrant] results in decreased methylation of MIR4290HG gene (PMID 31601247)
- [bisphenol F co-treated with Fulvestrant] results in decreased methylation of MIR548H3 gene (PMID 31601247)
- [bisphenol F co-treated with Fulvestrant] results in increased methylation of MIS18BP1 gene (PMID 31601247)
- [bisphenol F co-treated with Fulvestrant] results in decreased methylation of MKNK1-AS1 gene (PMID 31601247)
- [bisphenol F co-treated with Fulvestrant] results in increased methylation of MPV17 gene (PMID 31601247)
- [bisphenol F co-treated with Fulvestrant] results in increased methylation of MRPL23 gene (PMID 31601247)
- [bisphenol F co-treated with Fulvestrant] results in decreased methylation of MSANTD2 gene (PMID 31601247)
- [bisphenol F co-treated with Fulvestrant] results in decreased methylation of MTRNR2L1 gene (PMID 31601247)
- [bisphenol F co-treated with Fulvestrant] results in decreased methylation of MTX2 gene (PMID 31601247)
- [bisphenol F co-treated with Fulvestrant] results in increased methylation of MYBPC1 gene (PMID 31601247)
- [bisphenol F co-treated with Fulvestrant] results in increased methylation of MYH10 gene (PMID 31601247)
- [bisphenol F co-treated with Fulvestrant] results in increased methylation of MYL3 gene (PMID 31601247)
- [bisphenol F co-treated with Fulvestrant] results in increased methylation of MYSM1 gene (PMID 31601247)
- [bisphenol F co-treated with Fulvestrant] results in increased methylation of NBEAL2 gene (PMID 31601247)
- [bisphenol F co-treated with Fulvestrant] results in decreased methylation of NCAM2 gene (PMID 31601247)
- [bisphenol F co-treated with Fulvestrant] results in increased methylation of NDST1 gene (PMID 31601247)
- [bisphenol F co-treated with Fulvestrant] results in decreased methylation of NDUFA10 gene (PMID 31601247)
- [bisphenol F co-treated with Fulvestrant] results in decreased methylation of NEMP1 gene (PMID 31601247)
- [bisphenol F co-treated with Fulvestrant] results in decreased methylation of NFKBIA gene (PMID 31601247)
- [bisphenol F co-treated with Fulvestrant] results in decreased methylation of NHEG1 gene (PMID 31601247)
- [bisphenol F co-treated with Fulvestrant] results in increased methylation of NIPA2 gene (PMID 31601247)
- [bisphenol F co-treated with Fulvestrant] results in decreased methylation of NLGN1 gene (PMID 31601247)
- Fulvestrant inhibits the reaction [bisphenol F results in increased expression of NPPC mRNA] (PMID 34831106)
- [bisphenol F co-treated with Fulvestrant] results in increased methylation of NRCAM gene (PMID 31601247)
- [bisphenol F co-treated with Fulvestrant] affects the methylation of NRG1 gene (PMID 31601247)
- [bisphenol F co-treated with Fulvestrant] results in increased methylation of NRIP1 gene (PMID 31601247)
- [bisphenol F co-treated with Fulvestrant] results in decreased methylation of NRXN1 gene (PMID 31601247)
- [bisphenol F co-treated with Fulvestrant] results in decreased methylation of NTM gene (PMID 31601247)
- [bisphenol F co-treated with Fulvestrant] results in increased methylation of NYAP2 gene (PMID 31601247)
- [bisphenol F co-treated with Fulvestrant] results in increased methylation of OBP2A gene (PMID 31601247)
- Fulvestrant inhibits the reaction [bisphenol F results in increased expression of OLFM1 mRNA] (PMID 34831106)
- [bisphenol F co-treated with Fulvestrant] results in decreased methylation of OR2L13 gene (PMID 31601247)
- [bisphenol F co-treated with Fulvestrant] results in decreased methylation of OR2M2 gene (PMID 31601247)
- [bisphenol F co-treated with Fulvestrant] results in increased methylation of OR2W1-AS1 gene (PMID 31601247)
- [bisphenol F co-treated with Fulvestrant] results in decreased methylation of OR4S2 gene (PMID 31601247)
- [bisphenol F co-treated with Fulvestrant] results in decreased methylation of OR51A4 gene (PMID 31601247)
- [bisphenol F co-treated with Fulvestrant] results in decreased methylation of OR52A1 gene (PMID 31601247)
- [bisphenol F co-treated with Fulvestrant] results in increased methylation of OR5AU1 gene (PMID 31601247)
- [bisphenol F co-treated with Fulvestrant] results in decreased methylation of OR5H6 gene (PMID 31601247)
- [bisphenol F co-treated with Fulvestrant] results in decreased methylation of OR5T2 gene (PMID 31601247)
- [bisphenol F co-treated with Fulvestrant] results in decreased methylation of OR6M1 gene (PMID 31601247)
- [bisphenol F co-treated with Fulvestrant] results in increased methylation of PABPC1L gene (PMID 31601247)
- [bisphenol F co-treated with Fulvestrant] results in increased methylation of PARP15 gene (PMID 31601247)
- [bisphenol F co-treated with Fulvestrant] results in increased methylation of PARP16 gene (PMID 31601247)
- [bisphenol F co-treated with Fulvestrant] results in decreased methylation of PCCA gene (PMID 31601247)
- [bisphenol F co-treated with Fulvestrant] results in decreased methylation of PCDH15 gene (PMID 31601247)
- [bisphenol F co-treated with Fulvestrant] results in increased methylation of PCDH18 gene (PMID 31601247)
- [bisphenol F co-treated with Fulvestrant] results in decreased methylation of PCDHGA1 gene (PMID 31601247)
- [bisphenol F co-treated with Fulvestrant] results in decreased methylation of PCNX2 gene (PMID 31601247)
- [bisphenol F co-treated with Fulvestrant] results in increased methylation of PEX10 gene (PMID 31601247)
- [bisphenol F co-treated with Fulvestrant] results in increased methylation of PEX16 gene (PMID 31601247)
- Fulvestrant inhibits the reaction [bisphenol F results in increased expression of PGR mRNA] (PMID 34831106)
- [bisphenol F co-treated with Fulvestrant] results in increased methylation of PGRMC1 gene (PMID 31601247)
- [bisphenol F co-treated with Fulvestrant] results in decreased methylation of PHF19 gene (PMID 31601247)
- [bisphenol F co-treated with Fulvestrant] results in increased methylation of PHYHIPL gene (PMID 31601247)
- [bisphenol F co-treated with Fulvestrant] results in increased methylation of PI15 gene (PMID 31601247)
- [bisphenol F co-treated with Fulvestrant] results in increased methylation of PIP5K1C gene (PMID 31601247)
- [bisphenol F co-treated with Fulvestrant] results in decreased methylation of PIPOX gene (PMID 31601247)
- [bisphenol F co-treated with Fulvestrant] results in increased methylation of PITHD1 gene (PMID 31601247)
- [bisphenol F co-treated with Fulvestrant] results in increased methylation of PLCB2 gene (PMID 31601247)
- [bisphenol F co-treated with Fulvestrant] results in increased methylation of PLCH2 gene (PMID 31601247)
- [bisphenol F co-treated with Fulvestrant] results in decreased methylation of PLCL1 gene (PMID 31601247)
- [bisphenol F co-treated with Fulvestrant] results in increased methylation of PLEKHG4B gene (PMID 31601247)
- [bisphenol F co-treated with Fulvestrant] results in increased methylation of PNOC gene (PMID 31601247)
- [bisphenol F co-treated with Fulvestrant] results in increased methylation of POLR1H gene (PMID 31601247)
- [bisphenol F co-treated with Fulvestrant] results in increased methylation of POU2F2 gene (PMID 31601247)
- bisphenol F binds to and results in increased activity of PPARD protein (PMID 34627044)
- [bisphenol A co-treated with bisphenol F co-treated with bisphenol S] results in increased expression of PPARG mRNA (PMID 35736896)
- [bisphenol A co-treated with bisphenol F co-treated with bisphenol S] results in increased expression of PPARG protein (PMID 35736896)
- bisphenol F binds to and results in decreased activity of PPARG protein (PMID 34186270)
- [bisphenol F co-treated with Fulvestrant] results in increased methylation of PPM1B gene (PMID 31601247)
- [bisphenol F co-treated with Fulvestrant] results in increased methylation of PPM1F gene (PMID 31601247)
- [bisphenol F co-treated with Fulvestrant] results in increased methylation of PPP1R13B-DT gene (PMID 31601247)
- [bisphenol F co-treated with Fulvestrant] results in increased methylation of PPP2R2C gene (PMID 31601247)
- 4-(2-phenyl-5,7-bis(trifluoromethyl)pyrazolo(1,5-a)pyrimidin-3-yl)phenol inhibits the reaction [bisphenol F results in increased expression of PPP3CB protein] (PMID 34023961)
- [bisphenol F co-treated with Estradiol] results in decreased expression of PPP3CB protein (PMID 34023961)
- [bisphenol F co-treated with Fulvestrant] results in increased methylation of PPP3CB gene (PMID 31601247)
- Cyclosporine inhibits the reaction [bisphenol F results in increased expression of PPP3CB protein] (PMID 34023961)
- Verapamil inhibits the reaction [bisphenol F results in increased expression of PPP3CB protein] (PMID 34023961)
- [bisphenol F co-treated with Fulvestrant] results in decreased methylation of PRDM5 gene (PMID 31601247)
- [bisphenol F co-treated with Fulvestrant] results in decreased methylation of PRG2 gene (PMID 31601247)
- [bisphenol F co-treated with Fulvestrant] results in increased methylation of PRKAG2 gene (PMID 31601247)
- [bisphenol F co-treated with Fulvestrant] results in increased methylation of PRR15L gene (PMID 31601247)
- [bisphenol F co-treated with Fulvestrant] results in decreased methylation of PSG6 gene (PMID 31601247)
- [bisphenol F co-treated with Fulvestrant] results in decreased methylation of PTK2 gene (PMID 31601247)
- [bisphenol F co-treated with Fulvestrant] results in increased methylation of PTPN14 gene (PMID 31601247)
- [bisphenol F co-treated with Fulvestrant] results in increased methylation of PTPRK gene (PMID 31601247)
- [bisphenol F co-treated with Fulvestrant] results in increased methylation of PVALEF gene (PMID 31601247)
- [bisphenol F co-treated with Fulvestrant] results in decreased methylation of R3HDM2 gene (PMID 31601247)
- [bisphenol F co-treated with Fulvestrant] results in decreased methylation of RAD17 gene (PMID 31601247)
- [bisphenol F co-treated with Fulvestrant] results in decreased methylation of RAD51B gene (PMID 31601247)
- [bisphenol F co-treated with Fulvestrant] results in increased methylation of RADX gene (PMID 31601247)
- [bisphenol F co-treated with Fulvestrant] results in increased methylation of RAI14 gene (PMID 31601247)
- [bisphenol F co-treated with Fulvestrant] results in increased methylation of RALGAPB gene (PMID 31601247)
- [bisphenol F co-treated with Fulvestrant] results in increased methylation of RAPGEF1 gene (PMID 31601247)
- [bisphenol F co-treated with Fulvestrant] results in increased methylation of RAPGEF3 gene (PMID 31601247)
- [bisphenol F co-treated with Fulvestrant] results in increased methylation of RASAL2 gene (PMID 31601247)
- [bisphenol F co-treated with Fulvestrant] results in increased methylation of RBM47 gene (PMID 31601247)
- [bisphenol F co-treated with Fulvestrant] results in decreased methylation of RBMXL2 gene (PMID 31601247)
- [bisphenol F co-treated with Fulvestrant] results in decreased methylation of REDIC1 gene (PMID 31601247)
- [bisphenol F co-treated with Fulvestrant] results in decreased methylation of RFWD3 gene (PMID 31601247)
- [bisphenol F co-treated with Fulvestrant] affects the methylation of ROBO2 gene (PMID 31601247)
- [bisphenol F co-treated with Fulvestrant] results in decreased methylation of ROBO4 gene (PMID 31601247)
- [bisphenol F co-treated with Fulvestrant] results in decreased methylation of RPL39 gene (PMID 31601247)
- [bisphenol F co-treated with Fulvestrant] results in increased methylation of SALL3 gene (PMID 31601247)
- [bisphenol F co-treated with Fulvestrant] results in increased methylation of SAMD11 gene (PMID 31601247)
- [bisphenol F co-treated with Fulvestrant] results in increased methylation of SBNO2 gene (PMID 31601247)
- [bisphenol F co-treated with Fulvestrant] results in decreased methylation of SCAND3 gene (PMID 31601247)
- [bisphenol F co-treated with Fulvestrant] results in increased methylation of SCLT1 gene (PMID 31601247)
- [bisphenol F co-treated with Fulvestrant] results in decreased methylation of SCN3A gene (PMID 31601247)
- [bisphenol F co-treated with Fulvestrant] results in increased methylation of SELENOK gene (PMID 31601247)
- [bisphenol F co-treated with Fulvestrant] results in decreased methylation of SEMA3B gene (PMID 31601247)
- [bisphenol F co-treated with Fulvestrant] results in increased methylation of SGPP2 gene (PMID 31601247)
- [bisphenol F co-treated with Fulvestrant] results in increased methylation of SHANK3 gene (PMID 31601247)
- [bisphenol F co-treated with Fulvestrant] results in increased methylation of SHB gene (PMID 31601247)
- [bisphenol F co-treated with Fulvestrant] results in increased methylation of SHROOM2 gene (PMID 31601247)
- [bisphenol F co-treated with Fulvestrant] results in increased methylation of SHROOM3 gene (PMID 31601247)
- [bisphenol F co-treated with Fulvestrant] results in decreased methylation of SIN3A gene (PMID 31601247)
- [bisphenol F co-treated with Fulvestrant] results in decreased methylation of SKAP1 gene (PMID 31601247)
- bisphenol F inhibits the reaction [[Sodium co-treated with SLC10A1 protein] results in increased uptake of Taurocholic Acid] (PMID 27989701)
- [bisphenol F co-treated with Fulvestrant] results in increased methylation of SLC16A3 gene (PMID 31601247)
- [bisphenol F co-treated with Fulvestrant] results in increased methylation of SLC20A2 gene (PMID 31601247)
- bisphenol F inhibits the reaction [SLC22A1 protein results in increased uptake of Tetraethylammonium] (PMID 27989701)
- bisphenol F inhibits the reaction [SLC22A11 protein results in increased uptake of Thyroxine] (PMID 38761188)
- bisphenol F promotes the reaction [SLC22A2 protein results in increased uptake of Tetraethylammonium] (PMID 27989701)
- bisphenol F promotes the reaction [SLC22A6 protein results in increased uptake of p-Aminohippuric Acid] (PMID 27989701)
- bisphenol F inhibits the reaction [SLC22A8 protein results in increased uptake of estrone sulfate] (PMID 27989701)
- [bisphenol F co-treated with Fulvestrant] results in increased methylation of SLC25A51P4 gene (PMID 31601247)
- [bisphenol F co-treated with Fulvestrant] results in increased methylation of SLC26A4 gene (PMID 31601247)
- [bisphenol F co-treated with Fulvestrant] results in increased methylation of SLC45A1 gene (PMID 31601247)
- bisphenol F inhibits the reaction [SLC47A1 protein results in increased uptake of Tetraethylammonium] (PMID 27989701)
- [bisphenol F co-treated with Fulvestrant] results in increased methylation of SLC49A3 gene (PMID 31601247)
- [bisphenol F co-treated with Fulvestrant] results in decreased methylation of SLC67A1 gene (PMID 31601247)
- [bisphenol F co-treated with Fulvestrant] results in increased methylation of SLC6A6 gene (PMID 31601247)
- [bisphenol F co-treated with Fulvestrant] results in increased methylation of SLC7A8 gene (PMID 31601247)
- bisphenol F inhibits the reaction [SLCO1B1 protein results in increased uptake of estrone sulfate] (PMID 27989701)
- bisphenol F promotes the reaction [SLCO1B3 protein results in increased uptake of Fluorescein] (PMID 27989701)
- [bisphenol F co-treated with Fulvestrant] results in increased methylation of SMARCA2 gene (PMID 31601247)
- [bisphenol F co-treated with Fulvestrant] results in increased methylation of SNORC gene (PMID 31601247)
- [bisphenol F co-treated with Fulvestrant] results in increased methylation of SNTG2 gene (PMID 31601247)
- [bisphenol F co-treated with cylindrospermopsin] results in decreased expression of SOD1 mRNA (PMID 32244372)
- [bisphenol F co-treated with Fulvestrant] results in increased methylation of SOD1 gene (PMID 31601247)
- [bisphenol F co-treated with Fulvestrant] results in decreased methylation of SPHK2 gene (PMID 31601247)
- [bisphenol F co-treated with Fulvestrant] results in decreased methylation of SPIDR gene (PMID 31601247)
- [bisphenol F co-treated with Fulvestrant] results in increased methylation of SPMAP2 gene (PMID 31601247)
- [bisphenol F co-treated with Fulvestrant] results in increased methylation of SPON2 gene (PMID 31601247)
- [bisphenol F co-treated with Fulvestrant] results in increased methylation of SPRED2 gene (PMID 31601247)
- [bisphenol F co-treated with Fulvestrant] results in decreased methylation of SRPRB gene (PMID 31601247)
- [bisphenol F co-treated with Fulvestrant] results in decreased methylation of STAU2 gene (PMID 31601247)
- [bisphenol F co-treated with Fulvestrant] results in increased methylation of SUGP1 gene (PMID 31601247)
- [bisphenol F co-treated with Fulvestrant] results in decreased methylation of SULF1 gene (PMID 31601247)
- [bisphenol F co-treated with Fulvestrant] results in increased methylation of SUV39H1 gene (PMID 31601247)
- [bisphenol F co-treated with Fulvestrant] results in increased methylation of SYNGR3 gene (PMID 31601247)
- [bisphenol F co-treated with Fulvestrant] results in increased methylation of SYNPO2 gene (PMID 31601247)
- [bisphenol F co-treated with Fulvestrant] results in decreased methylation of TANC1 gene (PMID 31601247)
- [bisphenol F co-treated with Fulvestrant] results in decreased methylation of TBCD gene (PMID 31601247)
- [bisphenol F co-treated with Fulvestrant] results in increased methylation of TBCK gene (PMID 31601247)
- [bisphenol F co-treated with Fulvestrant] results in increased methylation of TBX5 gene (PMID 31601247)
- [bisphenol F co-treated with Fulvestrant] results in increased methylation of TCF25 gene (PMID 31601247)
- [bisphenol F co-treated with Fulvestrant] results in decreased methylation of TCF4 gene (PMID 31601247)
- [bisphenol F co-treated with Fulvestrant] results in increased methylation of TENM3 gene (PMID 31601247)
- [bisphenol F co-treated with Fulvestrant] affects the methylation of TENT4B gene (PMID 31601247)
- [bisphenol F co-treated with Fulvestrant] results in increased methylation of TEX26-AS1 gene (PMID 31601247)
- Fulvestrant inhibits the reaction [bisphenol F results in increased expression of TGFA mRNA] (PMID 34831106)
- [bisphenol F co-treated with Fulvestrant] results in increased methylation of TGFBR3 gene (PMID 31601247)
- Fulvestrant inhibits the reaction [bisphenol F results in increased expression of THBS1 mRNA] (PMID 34831106)
- [bisphenol F co-treated with Fulvestrant] results in increased methylation of THRAP3 gene (PMID 31601247)
- [bisphenol F co-treated with Lipopolysaccharides] results in decreased expression of TJP1 mRNA (PMID 34774955)
- [bisphenol F co-treated with Lipopolysaccharides] results in decreased expression of TJP1 protein (PMID 34774955)
- [bisphenol F co-treated with Fulvestrant] results in increased methylation of TM9SF4 gene (PMID 31601247)
- [bisphenol F co-treated with Fulvestrant] results in decreased methylation of TMEM131 gene (PMID 31601247)
- [bisphenol F co-treated with Fulvestrant] results in decreased methylation of TMEM132D gene (PMID 31601247)
- [bisphenol F co-treated with Fulvestrant] results in increased methylation of TMEM178B gene (PMID 31601247)
- [bisphenol F co-treated with Fulvestrant] results in increased methylation of TMEM220-AS1 gene (PMID 31601247)
- [bisphenol F co-treated with Fulvestrant] results in decreased methylation of TMEM71 gene (PMID 31601247)
- [bisphenol F co-treated with Fulvestrant] results in increased methylation of TMEM89 gene (PMID 31601247)
- [bisphenol F co-treated with Fulvestrant] results in increased methylation of TMOD1 gene (PMID 31601247)
- [bisphenol F co-treated with Lipopolysaccharides] results in increased expression of TNF mRNA (PMID 34774955)
- [bisphenol F co-treated with Fulvestrant] results in increased methylation of TNXB gene (PMID 31601247)
- [bisphenol F co-treated with Fulvestrant] results in decreased methylation of TOB2P1 gene (PMID 31601247)
- [bisphenol F co-treated with Fulvestrant] results in increased methylation of TP63 gene (PMID 31601247)
- [bisphenol F co-treated with Fulvestrant] results in increased methylation of TSNARE1 gene (PMID 31601247)
- [bisphenol F co-treated with Fulvestrant] results in increased methylation of TSNAX gene (PMID 31601247)
- [bisphenol F co-treated with Fulvestrant] results in increased methylation of TTBK1 gene (PMID 31601247)
- [bisphenol F co-treated with Fulvestrant] results in increased methylation of TTC7B gene (PMID 31601247)
- [bisphenol F co-treated with Fulvestrant] results in increased methylation of TWIST2 gene (PMID 31601247)
- [bisphenol F co-treated with Fulvestrant] results in decreased methylation of TYR gene (PMID 31601247)
- [bisphenol F co-treated with Fulvestrant] results in increased methylation of UBE2E3 gene (PMID 31601247)
- UGT1A10 protein results in increased glucuronidation of bisphenol F (PMID 25547628)
- UGT2A1 protein results in increased glucuronidation of bisphenol F (PMID 25547628)
- [bisphenol F co-treated with Fulvestrant] results in increased methylation of VAMP5 gene (PMID 31601247)
- [bisphenol F co-treated with Fulvestrant] results in decreased methylation of VANGL1 gene (PMID 31601247)
- [bisphenol F co-treated with Fulvestrant] results in decreased methylation of VEGFC gene (PMID 31601247)
- [bisphenol F co-treated with Fulvestrant] results in increased methylation of VEZF1 gene (PMID 31601247)
- [bisphenol F co-treated with Fulvestrant] results in decreased methylation of VWDE gene (PMID 31601247)
- [bisphenol F co-treated with Fulvestrant] results in decreased methylation of WDR26 gene (PMID 31601247)
